Drug: Vetrabutine (INN)
KEGG drug D08671
Also called: Monzal (TN)

[Properties]
- Formula: C20H27NO2
- Exact mass: 313.2042
- Mol weight: 313.43

[Efficacy]
- Uterorelaxant

[Cross-references]
- CAS: 3735-45-3
- PubChem: 96025354
- ChEBI: 177576
- LigandBox: D08671
- NIKKAJI: J8.231G
